Pathway figure: Model demonstrating role of p50 in the ATR-mediated response to RS
Paper: S-phase-dependent p50/NF-кB1 phosphorylation in response to ATR and replication stress acts to maintain genomic stability. Clayton D Crawley, et al. Cell Cycle. 2015;14(4):566-576. PMC4614791, F7
Possible Homo sapiens genes, matched automatically to the figure's text: CHUK, ATR, IKBKG, NFKB1, CHEK1, IKBKB, TOPBP1

Caption: Model demonstrating role of p50 in the ATR-mediated response to RS. In this model, RS-induced ATR signaling leads to phosphorylation of nuclear p50 resulting in promoter-specific modulation of NF-κB (p50/p65) binding. This pathway, activated in parallel to the ATR-mediated checkpoint response, leads to attenuation of anti-apoptotic Bclxl expression. ATR signaling also modulates NF-κB activity by inhibiting the IκK complex and by inducing phosphorylation of p65. Together, the NF-κB-dependent response to ATR promotes cell death. Loss of p50 signaling leads to an elevation in the threshold for cell death resulting in survival of cells harboring higher levels of DNA strand breaks.
